Caption: We demonstrate that in the intestines, where PXR is expressed in intestinal epithelial cells in a crypt-villus gradient (apical IEC), in homeostasis, dietary tryptophan-derived bacterial metabolites (i.e. indole-3-propionic acid or IPA) tonically activate PXR and induce a down-regulation of TLR4, and its downstream signaling pathway. This results in modulating the abundance of TNF-α, which in turn modulates intestinal barrier function (i.e. permeability). In the context of preserved indole concentrations, loss of PXR (often observed in some Crohn’s ileitis and UC) will promote the inflammatory response. In corollary, with excess loss of dietary modulators (e.g., tryptophan/IPA), and/or specific indole metabolizing bacteria (e.g., antibiotics), there is increased permeability exacerbating underlying inflammatory pathology. In this model, restitution of signaling homeostasis, either by reconstituting intestinal loss of PXR or indole-metabolite producing bacteria and/or PXR activating bacterial metabolites (i.e. IPA via tryptophan catabolism), could result in abrogating pro-inflammatory signals and loss of barrier permeability in the context of intestinal inflammation.
Paper: Xenobiotic Receptor-Mediated Regulation of Intestinal Barrier Function and Innate Immunity. Harmit S. Ranhotra, et al. Nucl Receptor Res. 2016;3:101199. PMC5145265, F1
Pathway figure: We demonstrate that in the intestines, where PXR is expressed in intestinal epithelial cells in a crypt-villus gradient (apical IEC), in homeostasis, dietary tryptophan-derived bacterial metabolites (i.e
